Protoheme biosynthesis in Pseudomonas savastanoi pv. phaseolicola (strain 1448A / Race 6) (Pseudomonas syringae pv. phaseolicola (strain 1448A / Race 6))

Class: Porphyrin-containing compound metabolism

Sub-pathway: protoheme from protoporphyrin-IX
Step 1 of 1: Ferrochelatase, gene hemH (PSPPH_1016), UniProt Q48MT5, EC 4.98.1.1
  heme b + 2 H(+) = protoporphyrin IX + Fe(2+) [RHEA:22584]
  Location: Cytoplasm
  Evidence for the pathway: by sequence model
